Text mining of the figure suggests these Homo sapiens genes: STAT3, EGFR, EGF, SRC

Caption: Schematic of STAT3 signaling inhibitors. The principle of STAT3 inhibitors in tumor treatment is based on targeting upstream proteins of the STAT3 signaling or directly targeting STAT3; inhibition of upstream cytokine such as IL‐6 and tyrosine kinases JAK with small‐molecule inhibitors and natural compound such as tocilizumab, siltuximab, curcumin, ruxolitinib. As for inhibiting STAT3 in direct way, NH2‐terminal, DNA‐binding and SH2 domains can be targeted with OPB‐51602, S3I‐201, STAT3 decoy, G‐quartet oligodeoxynucleotide, AZD9150. Negative regulators of STAT3 can also play a role as STAT3 inhibitors (Figure )
Paper: STAT3 pathway in cancers: Past, present, and future. Han‐Qi Wang, et al. MedComm (2020). 2022 Jun;3(2):e124. PMC8942302, F6
Pathway figure: STAT3 pathway in cancers: Past, present, and future
